Organism: Homo sapiens
Category: Drug Action

Summary:
Valganciclovir is an antiviral medication used to treat cytomegalovirus (CMV) retinitis in patients diagnosed with acquired immunodeficiency syndrome (AIDS). Valganciclovir is a prodrug of ganciclovir. After administration, valganciclovir is rapidly converted to ganciclovir in the intestine or liver by intestinal or hepatic esterases.Ganciclovir is transported into the blood and to the infected cells. It is then converted to the active form by a virus-encoded cellular enzyme, thymidine kinase, which catalyzes phosphorylation of ganciclovir to ganciclovir monophosphate. Ganciclovir monophosphate is converted into the diphosphate by cellular guanylate kinase then into the triphosphate by a number of cellular enzymes. Ganciclovir triphosphate inhibits the activity of DNA polymerase by competing with its substrate dGTP. Ganciclovir triphosphate also gets incorporated into viral DNA, but since it lacks the 3'-OH group which is needed to form the 5′ to 3′ phosphodiester linkage essential for DNA chain elongation, this causes DNA chain termination, preventing the growth of viral DNA. Less Viral DNA is transported into the nucleus, therefore, less viral DNA is integrated into the host DNA. Less viral proteins produced, fewer viruses can form.

Proteins:
Solute carrier family 15 member 1 (SLC15A1, P46059); Guanylate kinase (GUK1, Q16774); Nucleoside diphosphate kinase A (NME1, P15531); Liver carboxylesterase 1 (CES1, P23141)

Compounds and other labels in the diagram:
diphosphate; Ganciclovir; Hydrogen Ion; Liver; Magnesium; Phosphate; Triphosphate; Valganciclovir; Water

References:
PMID 17139284, PMID 16173018, PMID 16298966, PMID 16705640, PMID 20587851, PMID 17157554, PMID 16906040, PMID 9715911, PMID 29126136, PMID 15290873

Pathway: Valganciclovir Action Pathway (PW127470)